Transport, Outer Membrane Porin in Escherichia coli NA114 (part 2 of 2)
Subsystem of iECNA114_1301, a genome-scale metabolic model of Escherichia coli NA114. It holds 289 reactions and 6 genes.
The model file names no subsystems; reactions are grouped by the subsystem or pathway that their identifiers have in BiGG, VMH, KEGG or MetaCyc, so a group may be only a fragment of its pathway.

144. H2s transport via diffusion (extracellular to periplasm) (H2Stex)
   Hydrogen sulfide [extracellular space] ⇌ Hydrogen sulfide [periplasm]
   Genes: phoE or ECNA114_1015 or ompN or ompC

145. Hydrogen transport via diffusion (extracellular to periplasm) (H2tex)
   Hydrogen [extracellular space] ⇌ Hydrogen [periplasm]
   Genes: phoE or ECNA114_1015 or ompN or ompC

146. 3-hydroxycinnamic acid transport via diffusion (extracellular to periplasm) (HCINNMtex)
   3-hydroxycinnamic acid [extracellular space] ⇌ 3-hydroxycinnamic acid [periplasm]
   Genes: phoE or ECNA114_1015 or ompN or ompC

147. Glycero-3-phosphocholine transport via diffusion (extracellular to periplasm) (G3PCtex)
   Sn-Glycero-3-phosphocholine [extracellular space] ⇌ Sn-Glycero-3-phosphocholine [periplasm]
   Genes: phoE or ECNA114_1015 or ompN or ompC

148. Hypoxanthine transport via diffusion (extracellular to periplasm) (HYXNtex)
   Hypoxanthine [extracellular space] ⇌ Hypoxanthine [periplasm]
   Genes: phoE or ECNA114_1015 or ompN or ompC

149. Proton transport via diffusion (extracellular to periplasm) (Htex)
   H+ [extracellular space] ⇌ H+ [periplasm]
   Genes: ECNA114_1015 or ompN or ompC or phoE

150. Mercury (Hg+2) transport via diffusion (extracellular to periplasm) (HG2tex)
   Mercury charged 2 [extracellular space] ⇌ Mercury charged 2 [periplasm]
   Genes: phoE or ECNA114_1015 or ompN or ompC

151. Glycero-3-phosphoethanolamine transport via diffusion (extracellular to periplasm) (G3PEtex)
   Sn-Glycero-3-phosphoethanolamine [extracellular space] ⇌ Sn-Glycero-3-phosphoethanolamine [periplasm]
   Genes: ECNA114_1015 or ompN or ompC or phoE

152. L-histidine transport via diffusion (extracellular to periplasm) (HIStex)
   L-Histidine [extracellular space] ⇌ L-Histidine [periplasm]
   Genes: phoE or ECNA114_1015 or ompN or ompC

153. L-idonate transport via diffusion (extracellular to periplasm) (IDONtex)
   L-Idonate [extracellular space] ⇌ L-Idonate [periplasm]
   Genes: phoE or ECNA114_1015 or ompN or ompC

154. L-homoserine transport via diffusion (extracellular to periplasm) (HOMtex)
   L-Homoserine [extracellular space] ⇌ L-Homoserine [periplasm]
   Genes: phoE or ECNA114_1015 or ompN or ompC

155. 3-(3-hydroxyphenyl)propionate transport via diffusion (extracellular to periplasm) (HPPPNtex)
   3-(3-hydroxy-phenyl)propionate [extracellular space] ⇌ 3-(3-hydroxy-phenyl)propionate [periplasm]
   Genes: ECNA114_1015 or ompN or ompC or phoE

156. L-isoleucine transport via diffusion (extracellular to periplasm) (ILEtex)
   L-Isoleucine [extracellular space] ⇌ L-Isoleucine [periplasm]
   Genes: phoE or ECNA114_1015 or ompN or ompC

157. IMP transport via diffusion (extracellular to periplasm) (IMPtex)
   IMP [extracellular space] ⇌ IMP [periplasm]
   Genes: phoE or ECNA114_1015 or ompN or ompC

158. Indole transport via diffusion (extracellular to periplasm) (INDOLEtex)
   Indole [extracellular space] ⇌ Indole [periplasm]
   Genes: phoE or ECNA114_1015 or ompN or ompC

159. Inositol transport via diffusion (extracellular to periplasm) (INSTtex)
   Myo-Inositol [extracellular space] ⇌ Myo-Inositol [periplasm]
   Genes: phoE or ECNA114_1015 or ompN or ompC

160. Hexanoate transport via diffusion (extracellular to periplasm) (HXAtex)
   Hexanoate (n-C6:0) [extracellular space] ⇌ Hexanoate (n-C6:0) [periplasm]
   Genes: ompC or phoE or ECNA114_1015 or ompN

161. Isethionate transport via diffusion (extracellular to periplasm) (ISETACtex)
   Isethionic acid [extracellular space] ⇌ Isethionic acid [periplasm]
   Genes: phoE or ECNA114_1015 or ompN or ompC

162. L-lysine transport via diffusion (extracellular to periplasm) (LYStex)
   L-Lysine [extracellular space] ⇌ L-Lysine [periplasm]
   Genes: phoE or ECNA114_1015 or ompN or ompC

163. L-Lyxose transport via diffusion (extracellular to periplasm) (LYXtex)
   L-Lyxose [extracellular space] ⇌ L-Lyxose [periplasm]
   Genes: phoE or ECNA114_1015 or ompN or ompC

164. D-Malate transport via diffusion (extracellular to periplasm) (MALDtex)
   D-Malate [extracellular space] ⇌ D-Malate [periplasm]
   Genes: ompC or ompN or phoE or ECNA114_1015

165. Potassium transport via diffusion (extracellular to periplasm) (Ktex)
   Potassium [extracellular space] ⇌ Potassium [periplasm]
   Genes: phoE or ECNA114_1015 or ompN or ompC

166. Malate transport via diffusion (extracellular to periplasm) (MALtex)
   L-Malate [extracellular space] ⇌ L-Malate [periplasm]
   Genes: phoE or ECNA114_1015 or ompN or ompC

167. Mannose 6-phosphate transport via diffusion (extracellular to periplasm) (MAN6Ptex)
   D-Mannose 6-phosphate [extracellular space] ⇌ D-Mannose 6-phosphate [periplasm]
   Genes: phoE or ECNA114_1015 or ompN or ompC

168. L-lactate transport via diffusion (extracellular to periplasm) (L_LACtex)
   L-Lactate [extracellular space] ⇌ L-Lactate [periplasm]
   Genes: ECNA114_1015 or ompN or ompC or phoE

169. 2-O-alpha-mannosyl-D-glycerate transport via diffusion (extracellular to periplasm) (MANGLYCtex)
   2(alpha-D-Mannosyl)-D-glycerate [extracellular space] ⇌ 2(alpha-D-Mannosyl)-D-glycerate [periplasm]
   Genes: phoE or ECNA114_1015 or ompN or ompC

170. D-mannose transport via diffusion (extracellular to periplasm) (MANtex)
   D-Mannose [extracellular space] ⇌ D-Mannose [periplasm]
   Genes: phoE or ECNA114_1015 or ompN or ompC

171. L-alanyl-D-glutamate transport via diffusion (extracellular to periplasm) (LALADGLUtex)
   L-alanine-D-glutamate [extracellular space] ⇌ L-alanine-D-glutamate [periplasm]
   Genes: ompC or ompN or phoE or ECNA114_1015

172. L-alanyl-L-glutamate transport via diffusion (extracellular to periplasm) (LALALGLUtex)
   L-alanine-L-glutamate [extracellular space] ⇌ L-alanine-L-glutamate [periplasm]
   Genes: ompC or ompN or phoE or ECNA114_1015

173. Melibiose transport via diffusion (extracellular to periplasm) (MELIBtex)
   Melibiose [extracellular space] ⇌ Melibiose [periplasm]
   Genes: phoE or ECNA114_1015 or ompN or ompC

174. Methanol transport via diffusion (extracellular to periplasm) (MEOHtex)
   Methanol [extracellular space] ⇌ Methanol [periplasm]
   Genes: ompN or ECNA114_1015 or ompC or phoE

175. S-methyl-L-methionine transport via diffusion (extracellular to periplasm) (MMETtex)
   S-Methyl-L-methionine [extracellular space] ⇌ S-Methyl-L-methionine [periplasm]
   Genes: phoE or ECNA114_1015 or ompN or ompC

176. D-methionine transport via diffusion (extracellular to periplasm) (METDtex)
   D-Methionine [extracellular space] ⇌ D-Methionine [periplasm]
   Genes: phoE or ECNA114_1015 or ompN or ompC

177. Mannitol transport via diffusion (extracellular to periplasm) (MNLtex)
   D-Mannitol [extracellular space] ⇌ D-Mannitol [periplasm]
   Genes: phoE or ECNA114_1015 or ompN or ompC

178. Manganese (Mn+2) transport via diffusion (extracellular to periplasm) (MNtex)
   Manganese [extracellular space] ⇌ Manganese [periplasm]
   Genes: phoE or ECNA114_1015 or ompN or ompC

179. L-methionine S-oxide diffusion (extracellular) (METSOX1tex)
   L-Methionine Sulfoxide [extracellular space] ⇌ L-Methionine Sulfoxide [periplasm]
   Genes: phoE or ECNA114_1015 or ompN or ompC

180. L-methionine R-oxide diffusion (extracellular) (METSOX2tex)
   L-methionine-R-sulfoxide [extracellular space] ⇌ L-methionine-R-sulfoxide [periplasm]
   Genes: phoE or ECNA114_1015 or ompN or ompC

181. Molybdate transport via diffusion (extracellular to periplasm) (MOBDtex)
   Molybdate [extracellular space] ⇌ Molybdate [periplasm]
   Genes: phoE or ECNA114_1015 or ompN or ompC

182. L-methionine transport via diffusion (extracellular to periplasm) (METtex)
   L-Methionine [extracellular space] ⇌ L-Methionine [periplasm]
   Genes: phoE or ECNA114_1015 or ompN or ompC

183. Magnesium (Mg+2) transport via diffusion (extracellular to periplasm) (MG2tex)
   Magnesium [extracellular space] ⇌ Magnesium [periplasm]
   Genes: phoE or ECNA114_1015 or ompN or ompC

184. Minocycline transport via diffusion (extracellular to periplasm) (MINCYCtex)
   Minocycline [extracellular space] ⇌ Minocycline [periplasm]
   Genes: ompN or ompC or ECNA114_1015 or phoE

185. Methanesulfonate transport via diffusion (extracellular to periplasm) (MSO3tex)
   Methanesulfonate [extracellular space] ⇌ Methanesulfonate [periplasm]
   Genes: phoE or ECNA114_1015 or ompN or ompC

186. Lactose transport via diffusion (extracellular to periplasm) (LCTStex)
   Lactose [extracellular space] ⇌ Lactose [periplasm]
   Genes: phoE or ECNA114_1015 or ompN or ompC

187. Nitrious oxide transport via diffusion (extracellular to periplasm) (N2Otex)
   Nitrous oxide [extracellular space] ⇌ Nitrous oxide [periplasm]
   Genes: phoE or ECNA114_1015 or ompN or ompC

188. Nicotinic acid transport via diffusion (extracellular to periplasm) (NACtex)
   Nicotinate [extracellular space] ⇌ Nicotinate [periplasm]
   Genes: phoE or ECNA114_1015 or ompN or ompC

189. Nitrite transport via diffusion (extracellular to periplasm) (NO2tex)
   Nitrite [extracellular space] ⇌ Nitrite [periplasm]
   Genes: phoE or ECNA114_1015 or ompN or ompC

190. Nitrate transport via diffusion (extracellular to periplasm) (NO3tex)
   Nitrate [extracellular space] ⇌ Nitrate [periplasm]
   Genes: ompN or phoE or ECNA114_1015 or ompC

191. Nitric oxide transport via diffusion (extracellular to periplasm) (NOtex)
   Nitric oxide [extracellular space] ⇌ Nitric oxide [periplasm]
   Genes: phoE or ECNA114_1015 or ompN or ompC

192. Sodium transport via diffusion (extracellular to periplasm) (NAtex)
   Sodium [extracellular space] ⇌ Sodium [periplasm]
   Genes: phoE or ECNA114_1015 or ompN or ompC

193. L-leucine transport via diffusion (extracellular to periplasm) (LEUtex)
   L-Leucine [extracellular space] ⇌ L-Leucine [periplasm]
   Genes: phoE or ECNA114_1015 or ompN or ompC

194. Ammonia transport via diffusion (extracellular to periplasm) (NH4tex)
   Ammonium [extracellular space] ⇌ Ammonium [periplasm]
   Genes: phoE or ECNA114_1015 or ompN or ompC

195. Nickel transport via diffusion (extracellular to periplasm) (NI2tex)
   Nickel [extracellular space] ⇌ Nickel [periplasm]
   Genes: phoE or ECNA114_1015 or ompN or ompC

196. NMN transport via diffusion (extracellular to periplasm) (NMNtex)
   NMN [extracellular space] ⇌ NMN [periplasm]
   Genes: phoE or ECNA114_1015 or ompN or ompC

197. Lipoate transport via diffusion (extracellular to periplasm) (LIPOtex)
   Lipoate [extracellular space] ⇌ Lipoate [periplasm]
   Genes: ompN or ompC or ECNA114_1015 or phoE

198. Superoxide anion transport via diffusion (extracellular to periplasm) (O2Stex)
   Superoxide anion [extracellular space] ⇌ Superoxide anion [periplasm]
   Genes: ompN or ompC or phoE or ECNA114_1015

199. Oxygen transport via diffusion (extracellular to periplasm) (O2tex)
   O2 [extracellular space] ⇌ O2 [periplasm]
   Genes: phoE or ECNA114_1015 or ompN or ompC

200. Phenethylacetaldehyde transport via diffusion (extracellular to periplasm) (PACALDtex)
   Phenylacetaldehyde [extracellular space] ⇌ Phenylacetaldehyde [periplasm]
   Genes: phoE or ECNA114_1015 or ompN or ompC

201. Octanoate transport via diffusion (extracellular to periplasm) (OCTAtex)
   Octanoate (n-C8:0) [extracellular space] ⇌ Octanoate (n-C8:0) [periplasm]
   Genes: phoE or ECNA114_1015 or ompN or ompC

202. Ornithine transport via diffusion (extracellular to periplasm) (ORNtex)
   Ornithine [extracellular space] ⇌ Ornithine [periplasm]
   Genes: phoE or ECNA114_1015 or ompN or ompC

203. Orotate transport via diffusion (extracellular to periplasm) (OROTtex)
   Orotate [extracellular space] ⇌ Orotate [periplasm]
   Genes: ompC or ompN or ECNA114_1015 or phoE

204. Phenethylamine transport via diffusion (extracellular to periplasm) (PEAMNtex)
   Phenethylamine [extracellular space] ⇌ Phenethylamine [periplasm]
   Genes: phoE or ECNA114_1015 or ompN or ompC

205. 3-phenylpropionate transport via diffusion (extracellular to periplasm) (PPPNtex)
   Phenylpropanoate [extracellular space] ⇌ Phenylpropanoate [periplasm]
   Genes: phoE or ECNA114_1015 or ompN or ompC

206. Phosphonate transport via diffusion (extracellular to periplasm) (PPTtex)
   Phosphonate [extracellular space] ⇌ Phosphonate [periplasm]
   Genes: phoE or ECNA114_1015 or ompN or ompC

207. L-Prolinylglycine transport via diffusion (extracellular to periplasm) (PROGLYtex)
   L-Prolinylglycine [extracellular space] ⇌ L-Prolinylglycine [periplasm]
   Genes: phoE or ECNA114_1015 or ompN or ompC

208. Pantothenate transport via diffusion (extracellular to periplasm) (PNTOtex)
   (R)-Pantothenate [extracellular space] ⇌ (R)-Pantothenate [periplasm]
   Genes: phoE or ECNA114_1015 or ompN or ompC

209. L-proline transport via diffusion (extracellular to periplasm) (PROtex)
   L-Proline [extracellular space] ⇌ L-Proline [periplasm]
   Genes: ompN or ompC or phoE or ECNA114_1015

210. Psicoselysine transporter via diffusion (extracellular) (PSCLYStex)
   Psicoselysine [extracellular space] ⇌ Psicoselysine [periplasm]
   Genes: ompC or ompN or phoE or ECNA114_1015

211. Propanal transport via diffusion (extracellular to periplasm) (PPALtex)
   Propanal [extracellular space] ⇌ Propanal [periplasm]
   Genes: phoE or ECNA114_1015 or ompN or ompC

212. Propionate transport via diffusion (PPAtex)
   Propionate (n-C3:0) [extracellular space] ⇌ Propionate (n-C3:0) [periplasm]
   Genes: ompN or ECNA114_1015 or ompC or phoE

213. Phospho-L-serine transport via diffusion (extracellular to periplasm) (PSERtex)
   O-Phospho-L-serine [extracellular space] ⇌ O-Phospho-L-serine [periplasm]
   Genes: phoE or ECNA114_1015 or ompN or ompC

214. Putrescine transport via diffusion (extracellular to periplasm) (PTRCtex)
   Putrescine [extracellular space] ⇌ Putrescine [periplasm]
   Genes: phoE or ECNA114_1015 or ompN or ompC

215. L-rhamnose transport via diffusion (extracellular to periplasm) (RMNtex)
   L-Rhamnose [extracellular space] ⇌ L-Rhamnose [periplasm]
   Genes: ompC or phoE or ECNA114_1015 or ompN

216. Pyridoxamine transport via diffusion (extracellular) (PYDAMtex)
   Pyridoxamine [extracellular space] ⇌ Pyridoxamine [periplasm]
   Genes: ompC or ECNA114_1015 or ompN or phoE

217. Pyridoxine transport via diffusion (extracellular) (PYDXNtex)
   Pyridoxine [extracellular space] ⇌ Pyridoxine [periplasm]
   Genes: ompC or ECNA114_1015 or ompN or phoE

218. Pyridoxal transport via diffusion (extracellular) (PYDXtex)
   Pyridoxal [extracellular space] ⇌ Pyridoxal [periplasm]
   Genes: ompC or ECNA114_1015 or ompN or phoE

219. Pyruvate transport via diffusion (extracellular to periplasm) (PYRtex)
   Pyruvate [extracellular space] ⇌ Pyruvate [periplasm]
   Genes: phoE or ECNA114_1015 or ompN or ompC

220. Quinate transport via diffusion (extracellular to periplasm) (QUIN2tex)
   Quinate [extracellular space] ⇌ Quinate [periplasm]
   Genes: ompC or ompN or phoE or ECNA114_1015

221. Ribose 5-phosphate transport via diffusion (extracellular to periplasm) (R5Ptex)
   Alpha-D-Ribose 5-phosphate [extracellular space] ⇌ Alpha-D-Ribose 5-phosphate [periplasm]
   Genes: phoE or ECNA114_1015 or ompN or ompC

222. D-sorbitol transport via diffusion (extracellular to periplasm) (SBTtex)
   D-Sorbitol [extracellular space] ⇌ D-Sorbitol [periplasm]
   Genes: phoE or ECNA114_1015 or ompN or ompC

223. Ribose transport via diffusion (extracellular to periplasm) (RIBtex)
   D-Ribose [extracellular space] ⇌ D-Ribose [periplasm]
   Genes: phoE or ECNA114_1015 or ompN or ompC

224. Spermidine transport via diffusion (extracellular to periplasm) (SPMDtex)
   Spermidine [extracellular space] ⇌ Spermidine [periplasm]
   Genes: phoE or ECNA114_1015 or ompN or ompC

225. Selenate transport via diffusion (extracellular to periplasm) (SELtex)
   Selenate [extracellular space] ⇌ Selenate [periplasm]
   Genes: ompN or ECNA114_1015 or ompC or phoE

226. L-serine transport via diffusion (extracellular to periplasm) (SERtex)
   L-Serine [extracellular space] ⇌ L-Serine [periplasm]
   Genes: phoE or ECNA114_1015 or ompN or ompC

227. Succinate transport via diffusion (extracellular to periplasm) (SUCCtex)
   Succinate [extracellular space] ⇌ Succinate [periplasm]
   Genes: phoE or ECNA114_1015 or ompN or ompC

228. Shikimate transport via diffusion (extracellular to periplasm) (SKMtex)
   Shikimate [extracellular space] ⇌ Shikimate [periplasm]
   Genes: phoE or ECNA114_1015 or ompN or ompC

229. Selenite transport via diffusion (extracellular to periplasm) (SLNTtex)
   Selenite [extracellular space] ⇌ Selenite [periplasm]
   Genes: ompN or ECNA114_1015 or ompC or phoE

230. Sucrose transport transport via diffusion (extracellular to periplasm) (SUCRtex)
   Sucrose [extracellular space] ⇌ Sucrose [periplasm]
   Genes: phoE or ECNA114_1015 or ompN or ompC

231. SO2 transport via diffusion (extracellular to periplasm) (SO2tex)
   Sulfur dioxide [extracellular space] ⇌ Sulfur dioxide [periplasm]
   Genes: phoE or ECNA114_1015 or ompN or ompC

232. Sulfoaceate transport via diffusion (extracellular to periplasm) (SULFACtex)
   Sulfoacetate [extracellular space] ⇌ Sulfoacetate [periplasm]
   Genes: ompN or ompC or phoE or ECNA114_1015

233. Sulfite transport via diffusion (extracellular to periplasm) (SO3tex)
   Sulfite [extracellular space] ⇌ Sulfite [periplasm]
   Genes: phoE or ECNA114_1015 or ompN or ompC

234. Sulfate transport via diffusion (extracellular to periplasm) (SO4tex)
   Sulfate [extracellular space] ⇌ Sulfate [periplasm]
   Genes: phoE or ECNA114_1015 or ompN or ompC

235. D-tartrate transport via diffusion (extracellular to periplasm) (TARTRDtex)
   D-tartrate [extracellular space] ⇌ D-tartrate [periplasm]
   Genes: ompN or ompC or phoE or ECNA114_1015

236. Tartrate transport via diffusion (extracellular to periplasm) (TARTRtex)
   L-tartrate [extracellular space] ⇌ L-tartrate [periplasm]
   Genes: phoE or ECNA114_1015 or ompN or ompC

237. Taurine transport via diffusion (extracellular to periplasm) (TAURtex)
   Taurine [extracellular space] ⇌ Taurine [periplasm]
   Genes: phoE or ECNA114_1015 or ompN or ompC

238. Thiocyanate transport via diffusion (extracellular to periplasm) (TCYNTtex)
   Thiocyanate [extracellular space] ⇌ Thiocyanate [periplasm]
   Genes: phoE or ECNA114_1015 or ompN or ompC

239. Thymidine transport via diffusion (extracellular to periplasm) (THMDtex)
   Thymidine [extracellular space] ⇌ Thymidine [periplasm]
   Genes: phoE or ECNA114_1015 or ompN or ompC

240. Thiamine transport via diffusion (extracellular to periplasm) (THMtex)
   Thiamin [extracellular space] ⇌ Thiamin [periplasm]
   Genes: phoE or ECNA114_1015 or ompN or ompC

241. Phospho-L-threonine transport via diffusion (extracellular to periplasm) (THRPtex)
   L-Threonine O-3-phosphate [extracellular space] ⇌ L-Threonine O-3-phosphate [periplasm]
   Genes: phoE or ECNA114_1015 or ompN or ompC

242. L-tryptophan transport via diffusion (extracellular to periplasm) (TRPtex)
   L-Tryptophan [extracellular space] ⇌ L-Tryptophan [periplasm]
   Genes: phoE or ECNA114_1015 or ompN or ompC

243. L-threonine transport via diffusion (extracellular to periplasm) (THRtex)
   L-Threonine [extracellular space] ⇌ L-Threonine [periplasm]
   Genes: phoE or ECNA114_1015 or ompN or ompC

244. Thiosulfate transport via diffusion (extracellular to periplasm) (TSULtex)
   Thiosulfate [extracellular space] ⇌ Thiosulfate [periplasm]
   Genes: phoE or ECNA114_1015 or ompN or ompC

245. Tetracycline transport via diffusion (extracellular to periplasm) (TTRCYCtex)
   Tetracycline [extracellular space] ⇌ Tetracycline [periplasm]
   Genes: ompN or ompC or ECNA114_1015 or phoE

246. Thymine transport via diffusion (extracellular to periplasm) (THYMtex)
   Thymine [extracellular space] ⇌ Thymine [periplasm]
   Genes: ECNA114_1015 or ompN or ompC or phoE

247. Trimethylamine N-oxide transport via diffusion (extracellular to periplasm) (TMAOtex)
   Trimethylamine N-oxide [extracellular space] ⇌ Trimethylamine N-oxide [periplasm]
   Genes: phoE or ECNA114_1015 or ompN or ompC

248. Tungstate transport via diffusion (extracellular to periplasm) (TUNGStex)
   Tungstate [extracellular space] ⇌ Tungstate [periplasm]
   Genes: ompC or ompN or phoE or ECNA114_1015

249. L-phenylalanine transport via diffusion (extracellular to periplasm) (PHEtex)
   L-Phenylalanine [extracellular space] ⇌ L-Phenylalanine [periplasm]
   Genes: phoE or ECNA114_1015 or ompN or ompC

250. Tyramine transport via diffusion (extracellular to periplasm) (TYMtex)
   Tyramine [extracellular space] ⇌ Tyramine [periplasm]
   Genes: phoE or ECNA114_1015 or ompN or ompC

251. Trimethylamine transport via diffusion (extracellular to periplasm) (TMAtex)
   Trimethylamine [extracellular space] ⇌ Trimethylamine [periplasm]
   Genes: phoE or ECNA114_1015 or ompN or ompC

252. Phopho-L-tyrosine transport via diffusion (extracellular to periplasm) (TYRPtex)
   Phosphotyrosine [extracellular space] ⇌ Phosphotyrosine [periplasm]
   Genes: ompC or phoE or ECNA114_1015 or ompN

253. L-tyrosine transport via diffusion (extracellular to periplasm) (TYRtex)
   L-Tyrosine [extracellular space] ⇌ L-Tyrosine [periplasm]
   Genes: phoE or ECNA114_1015 or ompN or ompC

254. Phosphate transport via diffusion (extracellular to periplasm) (PItex)
   Phosphate [extracellular space] ⇌ Phosphate [periplasm]
   Genes: phoE or ECNA114_1015 or ompN or ompC

255. Trehalose transport via diffusion (extracellular to periplasm) (TREtex)
   Trehalose [extracellular space] ⇌ Trehalose [periplasm]
   Genes: phoE or ECNA114_1015 or ompN or ompC

256. UDP-N-acetyl-D-glucosamine transport via diffusion (extracellular to periplasm) (UACGAMtex)
   UDP-N-acetyl-D-glucosamine [extracellular space] ⇌ UDP-N-acetyl-D-glucosamine [periplasm]
   Genes: phoE or ECNA114_1015 or ompN or ompC

257. UDPglucose transport via diffusion (extracellular to periplasm) (UDPGtex)
   UDPglucose [extracellular space] ⇌ UDPglucose [periplasm]
   Genes: phoE or ECNA114_1015 or ompN or ompC

258. UDP-N-acetyl-D-galactosamine transport via diffusion (extracellular to periplasm) (UDPACGALtex)
   UDP-N-acetyl-D-galactosamine [extracellular space] ⇌ UDP-N-acetyl-D-galactosamine [periplasm]
   Genes: phoE or ECNA114_1015 or ompN or ompC

259. UDPgalactose transport via diffusion (extracellular to periplasm) (UDPGALtex)
   UDPgalactose [extracellular space] ⇌ UDPgalactose [periplasm]
   Genes: phoE or ECNA114_1015 or ompN or ompC

260. UDP-D-glucuronate transport via diffusion (extracellular to periplasm) (UDPGLCURtex)
   UDP-D-glucuronate [extracellular space] ⇌ UDP-D-glucuronate [periplasm]
   Genes: phoE or ECNA114_1015 or ompN or ompC

261. UMP transport via diffusion (extracellular to periplasm) (UMPtex)
   UMP [extracellular space] ⇌ UMP [periplasm]
   Genes: ECNA114_1015 or ompN or ompC or phoE

262. L-xylulose transport via diffusion (extracellular to periplasm) (XYLUtex)
   L-Xylulose [extracellular space] ⇌ L-Xylulose [periplasm]
   Genes: phoE or ECNA114_1015 or ompN or ompC

263. D-xylose transport via diffusion (extracellular to periplasm) (XYLtex)
   D-Xylose [extracellular space] ⇌ D-Xylose [periplasm]
   Genes: phoE or ECNA114_1015 or ompN or ompC

264. Zinc (Zn+2) transport via diffusion (extracellular to periplasm) (Zn2tex)
   Zinc [extracellular space] ⇌ Zinc [periplasm]
   Genes: phoE or ECNA114_1015 or ompN or ompC

265. Uracil transport via diffusion (extracellular to periplasm) (URAtex)
   Uracil [extracellular space] ⇌ Uracil [periplasm]
   Genes: phoE or ECNA114_1015 or ompN or ompC

266. Urea transport via diffusion (extracellular to periplasm) (UREAtex)
   Urea [extracellular space] ⇌ Urea [periplasm]
   Genes: phoE or ECNA114_1015 or ompN or ompC

267. Deoxyribose transport via diffusion extracellular to periplasm (DRIBtex)
   Deoxyribose [extracellular space] ⇌ Deoxyribose [periplasm]
   Genes: phoE or ompN or ompC

268. L-valine transport via diffusion (extracellular to periplasm) (VALtex)
   L-Valine [extracellular space] ⇌ L-Valine [periplasm]
   Genes: phoE or ECNA114_1015 or ompN or ompC

269. 3 Phospho D glycerate transport via diffusion extracellular to periplasm (3PGtex)
   3-Phospho-D-glycerate [extracellular space] ⇌ 3-Phospho-D-glycerate [periplasm]
   Genes: phoE or ompN or ompC

270. L cystine transport via diffusion extracellular to periplasm (CYSItex)
   L Cystine [extracellular space] ⇌ L Cystine [periplasm]
   Genes: phoE or ompN or ompC

271. Xanthine transport via diffusion (extracellular to periplasm) (XANtex)
   Xanthine [extracellular space] ⇌ Xanthine [periplasm]
   Genes: phoE or ECNA114_1015 or ompN or ompC

272. XMP transport via diffusion (extracellular to periplasm) (XMPtex)
   Xanthosine 5'-phosphate [extracellular space] ⇌ Xanthosine 5'-phosphate [periplasm]
   Genes: phoE or ECNA114_1015 or ompN or ompC

273. Xanthosine transport via diffusion (extracellular to periplasm) (XTSNtex)
   Xanthosine [extracellular space] ⇌ Xanthosine [periplasm]
   Genes: phoE or ECNA114_1015 or ompN or ompC

274. D Glycerate 2 phosphate transport via diffusion extracellular to periplasm (2PGtex)
   D-Glycerate 2-phosphate [extracellular space] ⇌ D-Glycerate 2-phosphate [periplasm]
   Genes: phoE or ompN or ompC

275. Formamide transport via diffusion extracellular to periplasm (FOAMtex)
   Formamide [extracellular space] ⇌ Formamide [periplasm]
   Genes: phoE or ompN or ompC

276. Salmochelin SX via diffusion extracellular to periplasm (SALCHSXtex)
   Salmochelin-SX [extracellular space] ⇌ Salmochelin-SX [periplasm]
   Genes: phoE or ompN or ompC

277. Citrate transport via diffusion extracellular to periplasm (ICITtex)
   Isocitrate [extracellular space] ⇌ Isocitrate [periplasm]
   Genes: phoE or ompN or ompC

278. D-arabinose transport via diffusion (extracellular to periplasm) (DARBtex)
   D Arabinose [extracellular space] ⇌ D Arabinose [periplasm]
   Genes: phoE or ECNA114_1015 or ompN or ompC

279. Oxaloacetate transport via diffusion extracellular to periplasm (OAAtex), EC 5.3.2.2
   Oxaloacetate [extracellular space] ⇌ Oxaloacetate [periplasm]
   Genes: ompN or phoE or ompC

280. Tetrathionate transport via diffusion extracellular to periplasm (TETtex)
   Tetrathionate [extracellular space] ⇌ Tetrathionate [periplasm]
   Genes: phoE or ompN or ompC

281. Cellobiose transport transport via diffusion extracellular to periplasm (CLBtex)
   Cellobiose [extracellular space] ⇌ Cellobiose [periplasm]
   Genes: phoE or ECNA114_1015 or ompN or ompC

282. Raffinose transport transport via diffusion extracellular to periplasm (RAFFtex)
   Raffinose [extracellular space] ⇌ Raffinose [periplasm]
   Genes: phoE or ECNA114_1015 or ompN or ompC

283. 3 hydroxyphenylacetic acid transport via diffusion extracellular to periplasm (3hoxpactex)
   3 Hydroxyphenylacetic acid [extracellular space] ⇌ 3 Hydroxyphenylacetic acid [periplasm]
   Genes: phoE or ECNA114_1015 or ompN or ompC

284. D Galactosamine transport transport via diffusion extracellular to periplasm (GALAMtex)
   D Galactosamine [extracellular space] ⇌ D Galactosamine [periplasm]
   Genes: phoE or ECNA114_1015 or ompN or ompC

285. Salicin transport transport via diffusion extracellular to periplasm (SALCNtex)
   Salicin [extracellular space] ⇌ Salicin [periplasm]
   Genes: phoE or ECNA114_1015 or ompN or ompC

286. D Tagatose transport via diffusion extracellular to periplasm (TAGtex)
   D-Tagatose [extracellular space] ⇌ D-Tagatose [periplasm]
   Genes: phoE or ompN or ompC

287. Cisaconitat transport via diffusion extracellular to periplasm (ACONCtex)
   Cis-Aconitate [extracellular space] ⇌ Cis-Aconitate [periplasm]
   Genes: phoE or ompN or ompC

288. Aminoimidazole riboside transport via diffusion extracellular to periplasm (AIRStex)
   Aminoimidazole-riboside [extracellular space] ⇌ Aminoimidazole-riboside [periplasm]
   Genes: phoE or ompN or ompC

289. AEP transport via diffusion extracellular to periplasm (AEPtex)
   2-Aminoethylphosphonate [extracellular space] ⇌ 2-Aminoethylphosphonate [periplasm]
   Genes: phoE or ompN or ompC